# glycoprotein hormone
Organism: Homo sapiens
Source: HGNC, functional category of intercellular communication
Parent category: receptor

Members (3):
1. FSHR, LHCGR, TSHR